Reaction: UDPglucuronate + Ketoprofen <-> UDP + Ketoprofen glucuronide (SABIO-RK)

Canis familiaris: glucuronosyltransferase (EC 2.4.1.17), UGT2B31 (Q6K1J1). Source: Cloning and characterisation of the first drug-metabolising canine UDP-glucuronosyltransferase of the 2B subfamily (PMID 12694866).
  - Ketoprofen + UDPglucuronate => UDP + Ketoprofen glucuronide; tissue liver; rate law Michaelis-Menten; recombinant; pH 7.4, 37 °C; concentration(UDPglucuronate) 0.002 M, concentration(unknown compound) 0.005 to 0.03 mg/ml, Vmax/Km(Ketoprofen) 5e-08 to 8.333e-08 l g^-1 s^-1, Km(Ketoprofen) 0.00164 to 0.00175 M, concentration(Ketoprofen) 0 to 0.0005 M, Vmax 9e-11 to 1.367e-10 mol s^-1 g^-1
Homo sapiens: glucuronosyltransferase (EC 2.4.1.17), UGT2B7 (P16662). Source: Cloning and characterisation of the first drug-metabolising canine UDP-glucuronosyltransferase of the 2B subfamily (PMID 12694866).
  - Ketoprofen + UDPglucuronate => Ketoprofen glucuronide + UDP; tissue liver; rate law Michaelis-Menten; recombinant; pH 7.4, 37 °C; Km(Ketoprofen) 0.00048 M, Vmax 1.133e-09 to 1.283e-09 mol s^-1 g^-1, concentration(UDPglucuronate) 0.002 M, concentration(unknown compound) 0.005 to 0.03 mg/ml, concentration(Ketoprofen) 0 to 0.0005 M, Vmax/Km(Ketoprofen) 1.667e-06 l g^-1 s^-1